2-deoxy-D-ribose 1-phosphate degradation in Rhizobium rhizogenes (strain K84 / ATCC BAA-868) (Agrobacterium radiobacter)

Class: Carbohydrate degradation

Sub-pathway: D-glyceraldehyde 3-phosphate and acetaldehyde from 2-deoxy-alpha-D-ribose 1-phosphate
Step 1 of 2: Phosphopentomutase, gene deoB (Arad_0353), UniProt B9J6V9, EC 5.4.2.7
  2-deoxy-alpha-D-ribose 1-phosphate = 2-deoxy-D-ribose 5-phosphate [RHEA:27658]
  alpha-D-ribose 1-phosphate = D-ribose 5-phosphate [RHEA:18793]
  Cofactors: Mn(2+)
  Location: Cytoplasm
  Function: Isomerase that catalyzes the conversion of deoxy-ribose 1-phosphate (dRib-1-P) and ribose 1-phosphate (Rib-1-P) to deoxy-ribose 5-phosphate (dRib-5-P) and ribose 5-phosphate (Rib-5-P), respectively.
  Evidence for the pathway: by sequence model
